Pathway figure: Sirtuin-dependent metabolic and epigenetic regulation of macrophages during tuberculosis
Paper: Sirtuin-dependent metabolic and epigenetic regulation of macrophages during tuberculosis. Kangling Zhang, et al. Front Immunol. 2023;14:1121495. PMC10040548, F6
Candidate Homo sapiens genes, from OCR of the figure and alias matching: PHGDH, PSPH, MTR

Caption: Histone methylation through one-carbon metabolism and serine biosynthesis in macrophages. Serine is biosynthesized from 3-phophoglycerol (3PG), an intermediate of glycolysis, by phosphoglycerol dehydrogenase (PHGDH) to form phosphopyruvate (p-Pyr) and catalyzed by phosphoserine aminotransferase (PSAT) to form phosphoserine (p-Ser) and then phosphoserine phosphate (PSPH) to form serine. With the aid of catalytic enzyme serine hydroxymethyltransferase (SHMT), serine is further converted into glycine donating one-carbon (a methyl group) to the tetrahydrofolate (THF) in the folate cycle to form sequentially 5, 10-methylenetetrahydrofolate (5,10-meTHF) and 5-methyl-tetrahydrofolate (meTHF); the methyl group of the latter is transferred to homocysteine (Hcy) to form methionine (Met) and S-adenosyl-methionine (SAM). SAM is the co-substrate of methyltransferases for DNA and histone methylation. Methionine and serine can also be respectively delivered from extracellular environment to the cells by their transporters, L-type amino acid transporter/solute carrier family member 5 (LAT1/SLC7A5) and alanine/serine/cysteine/threonine transporter 1 (ASCT1). The methyl transfer from meTHF to Hcy needs methionine synthesis (MS/MTR) and its co-substrate vitamin B12. In M1-MΦs, elevated nitric oxide (NO) poisons vitamin B12 causing deactivation of MTR and the disruption of one-carbon metabolism, resulting in reduced Met and SAM for histones/DNA methylation. In Mycobacterium tuberculosis MTB) infected MΦs, independent of vitamin B12, the pathogen can bypass the one-carbon metabolic pathway to synthesize methionine and SAM through homoserine, a product of aspartate metabolic pathway.
